WNT8A+WNT8B complex

Organism: Homo sapiens

Subunits
Protein Wnt-8a (WNT8A, UniProt Q9H1J5). Ligand for members of the frizzled family of seven transmembrane receptors. Plays a role in embryonic patterning.
Protein Wnt-8b (wnt8b, UniProt P51029). Ligand for members of the frizzled family of seven transmembrane receptors. Probable developmental protein. May be a signaling molecule which affects the development of discrete regions of tissues. Is likely to signal over only few cell diameters. May play a role in the establishment of polarity in the nervous system.

Reactions it takes part in
WNT8A+WNT8B complex => Frizzled receptor complex + DKK1+LRP6 complex + DKK2+LRP6 complex
Frizzled receptor complex => Low-density lipoprotein receptor-related protein 6 (LRP6) + WNT8A+WNT8B complex